Peptidoglycan biosynthesis in Enterococcus casseliflavus (Enterococcus flavescens)

Class: Cell wall biogenesis

Member: Vancomycin C-type resistance protein VanC2, gene vanC2, UniProt Q47720, EC 6.3.2.35
  D-serine + D-alanine + ATP = D-alanyl-D-serine + ADP + phosphate + H(+) [RHEA:27706] PMID:9294159, PMID:9545431
  Cofactors: Mg(2+), Mn(2+)
  Regulation: Inhibited by D-cycloserine.
  Location: Cell membrane; Peripheral membrane protein; Cytoplasmic side
  Evidence for the pathway: by sequence model
